Organism: Shigella flexneri

Member: Bifunctional glutathionylspermidine synthetase/amidase, gene gss (SF3035), UniProt P0AES1, EC 3.5.1.78, 6.3.1.8
  spermidine + glutathione + ATP = glutathionylspermidine + ADP + phosphate + H(+) [RHEA:21272]
  glutathionylspermidine + H2O = spermidine + glutathione [RHEA:17173]
  Regulation: When exposed to oxidative stress, Gsp amidase activity is transiently inhibited in vivo by oxidation of the catalytic Cys-59 thiol to sulfenic acid; this modification does not affect Gsp synthetase activity.
  Function: Catalyzes the formation of an amide bond between glutathione (GSH) and spermidine coupled with hydrolysis of ATP; also catalyzes the opposing reaction, i.e. the hydrolysis of glutathionylspermidine (Gsp) back to glutathione and spermidine. May act synergistically with glutaredoxin to regulate the redox environment and defend against oxidative damage.

Pathway: spermidine metabolism (amine and polyamine metabolism) in Shigella flexneri.
